CggR regulon
Anoxybacillus flavithermus WK1, RegPrecise 3

Biological process: Glycolysis
Effector: Fructose-1,6-diphosphate
Regulator family: SorC
Regulator locus tag: Aflv_2519
Regulog: CggR - Bacillales
Regulator type: Transcription factor
Regulation mode: repressor
Size: 6 genes in 1 operons
Method: comparative genomics reconstruction; positions are relative to the first gene's start codon

Regulated operons:
Operon cggR-gapA-pgk-tpiA-pgm-eno
  Site: TGGGACATAATAAGTCATAGCGGGACTTAAAACGTCC at -75 (score 8.5)
  cggR (Aflv_2519): Transcriptional regulator of central glycolytic gene, SorC family
  gapA (Aflv_2518): NAD-dependent glyceraldehyde-3-phosphate dehydrogenase (EC 1.2.1.12)
  pgk (Aflv_2517): Phosphoglycerate kinase (EC 2.7.2.3)
  tpiA (Aflv_2516): Triosephosphate isomerase (EC 5.3.1.1)
  pgm (Aflv_2515): 2,3-bisphosphoglycerate-independent phosphoglycerate mutase (EC 5.4.2.1)
  eno (Aflv_2514): Enolase (EC 4.2.1.11)
